Subunit: CCT3
Organism: Homo sapiens

Complexes listed under this subunit:
CCT3, PDCL3 [PDB; PDB:8i6j]